Understanding the Roles of Very-Long-Chain Polyunsaturated Fatty Acids (VLC-PUFAs) in Eye Health
Understanding the Roles of Very-Long-Chain Polyunsaturated Fatty Acids (VLC-PUFAs) in Eye Health. Uzoamaka Nwagbo, et al. Nutrients. 2023 Jul;15(14):3096. PMC10383069, F2

Comparison of biosynthetic pathway of VLC-PUFAs from linoleic (18:2 n-6) and α-linolenic (18:3 n-3) acid precursors of zebrafish and mammalian vertebrates (adapted from Monroig et al. [] and Hopiavuori et al. []). Color Key: Red: Mammalian (human and murine); Blue: Zebrafish; Purple: Both; Brown: Pathway presumed but not confirmed in zebrafish.

Text mining of the figure suggests these Homo sapiens genes: ELOVL5, ELOVL2, ELOVL1, ELOVL3, ELOVL4
